Pathway: UMP biosynthesis via salvage pathway
Organism: Synechococcus elongatus (strain ATCC 33912 / PCC 7942 / FACHB-805) (Anacystis nidulans R2)

Class: Pyrimidine metabolism

Sub-pathway: UMP from uracil
Step 1 of 1: Uracil phosphoribosyltransferase, gene upp (Synpcc7942_1715), UniProt Q31MH4, EC 2.4.2.9
  UMP + diphosphate = 5-phospho-alpha-D-ribose 1-diphosphate + uracil [RHEA:13017]
  Cofactors: Mg(2+)
  Regulation: Allosterically activated by GTP.
  Function: Catalyzes the conversion of uracil and 5-phospho-alpha-D-ribose 1-diphosphate (PRPP) to UMP and diphosphate.
  Evidence for the pathway: by sequence model
